Compound: Callichiline
KEGG compound C09088

Properties:
  Formula: C42H48N4O5
  Exact mass: 688.3625
  Mol weight: 688.85

Cross-references:
  CAS: 31230-09-8
  PubChem: 11280
  ChEBI: 3322
  KNApSAcK: C00001698
  J-GLOBAL: J37.175K
